MNXR146371: S-Adenosyl-L-methionine:catechol O-methyltransferase

Reaction: S-adenosyl-L-homocysteine (MNXM1102167) + H(+) (MNXM1) + (R)-normetanephrine (MNXM734923) = S-adenosyl-L-methionine (MNXM1363767) + (R)-noradrenaline (MNXM31869)
Mass and charge balanced.
Compounds:
- S-adenosyl-L-homocysteine (MNXM1102167; chebi:57856), C14H20N6O5S, charge 0, SMILES NC1=NC=NC2=C1N=CN2[C@@H]1O[C@H](CSCC[C@H]([NH3+])C(=O)[O-])[C@@H](O)[C@H]1O
- H(+) (MNXM1; mnx:PROTON), H, charge 1, SMILES [H+]
- (R)-normetanephrine (MNXM734923; chebi:189645), C9H14NO3, charge 1, SMILES COC1=C(O)C=CC([C@@H](O)C[NH3+])=C1
- S-adenosyl-L-methionine (MNXM1363767; chebi:59789), C15H23N6O5S, charge 1, SMILES C[S+](CC[C@H]([NH3+])C(=O)[O-])C[C@H]1O[C@@H](N2C=NC3=C2N=CN=C3N)[C@H](O)[C@@H]1O
- (R)-noradrenaline (MNXM31869; chebi:72587), C8H12NO3, charge 1, SMILES [NH3+]C[C@H](O)C1=CC=C(O)C(O)=C1
EC numbers: 2.1.1.6 (catechol O-methyltransferase)

The same reaction in each source database:
- BiGG SALMCOM (S-Adenosyl-L-methionine:catechol O-methyltransferase): S-Adenosyl-L-homocysteine + H+ + L-Normetanephrine = S-Adenosyl-L-methionine + Norepinephrine
- KEGG R02534 (S-adenosyl-L-methionine:catechol O-methyltransferase): S-Adenosyl-L-methionine + L-Noradrenaline <=> S-Adenosyl-L-homocysteine + L-Normetanephrine
- MetaCyc RXN-10906: S-adenosyl-L-methionine + (R)-noradrenaline => L-normetanephrine + S-adenosyl-L-homocysteine + H+
- Rhea 72247: (R)-noradrenaline + S-adenosyl-L-methionine = (R)-normetanephrine + S-adenosyl-L-homocysteine + H(+)
- ModelSEED rxn01838 (S-Adenosyl-L-methionine:catechol O-methyltransferase; R02534; noradrenaline O-methyltransferase): S-Adenosyl-L-methionine + Arterenol = S-Adenosyl-homocysteine + H+ + L-Normetanephrine
- ModelSEED rxn21210 (noradrenaline O-methyltransferase; RXN-10906.e; S-Adenosyl-L-methionine:catechol O-methyltransferase): S-Adenosyl-L-methionine + Arterenol = S-Adenosyl-homocysteine + H+ + L-Normetanephrine
- VMH SALMCOM: S-Adenosyl-L-methionine + Norepinephrine => h + S-Adenosyl-L-homocysteine + L-Normetanephrine
